Kinetic measurements of one enzymatic reaction
Bos taurus: aldehyde reductase (EC 1.1.1.21).
  reverse direction; rate law Sequential ordered Bi Bi; recombinant; pH 6.2, 37 °C; Km(D-Glucuronate) 0.0043 M, concentration(NADPH) 0 to 5e-05 M, kcat 0.25 s^-1, Km(NADPH) 8.2e-06 ± 1e-06 M, kcat/Km(D-Glucuronate) 58 M^-1 s^-1, Vmax 7e-06 mol s^-1 g^-1, Kd(NADPH) 5.41e-06 ± 5e-07 M
Gallus gallus: alcohol dehydrogenase (NADP+) (EC 1.1.1.2). Source: Isolation and characterization of multiforms of aldehyde reductase in chicken kidney (PMID 6343086).
  reverse direction; tissue kidney; rate law Michaelis-Menten; pH 6, 25 °C; concentration(D-Glucuronate) 0 to 0.01 M, concentration(NADPH) 8e-05 M, Km(D-Glucuronate) 0.0045 M, Vmax 0.0003183 mol s^-1 g^-1
  reverse direction; tissue kidney; rate law Michaelis-Menten; pH 6, 25 °C; Km(D-Glucuronate) 0.0054 M, Vmax 0.000355 mol s^-1 g^-1, concentration(NADPH) 8e-05 M, concentration(D-Glucuronate) 0 to 0.01 M
Homo sapiens: glucuronate reductase (EC 1.1.1.19). Source: The reduction of glyceraldehyde by human erythrocytes. L-hexonate dehydrogenase activity (PMID 4825223).
  reverse direction; tissue erythrocyte; pH 7.4, 37 °C; concentration(NADPH) 0.0002 M, Km(D-Glucuronate) 0.0019 M
Homo sapiens: glucuronate reductase (EC 1.1.1.19). Source: Polyol-pathway enzymes of human brain. Partial purification and properties of aldose reductase and hexonate dehydrogenase (PMID 6773519).
  reverse direction; tissue brain; rate law Michaelis-Menten; pH 6.2, 30 °C; concentration(D-Glucuronate) 0 to 0.02 M, concentration(NADPH) 0.00012 M, Km(D-Glucuronate) 0.0046 M
  reverse direction; tissue brain; pH 6.2, 30 °C; Km(NADPH) 4.5e-06 M, concentration(D-Glucuronate) 0.02 M, concentration(NADPH) 1e-05 to 5e-05 M
  reverse direction; tissue brain; rate law Competitive product inhibition; pH 6.2, 30 °C; concentration(D-Glucuronate) 0.02 M, Ki(NADP+) 7.5e-05 M, concentration(NADPH) 7.5e-06 to 3e-05 M, concentration(NADP+) 0 to 0.0004 M
Homo sapiens: alcohol dehydrogenase (NADP+) (EC 1.1.1.2). Source: Purification and properties of aldehyde reductases from human placenta (PMID 3890957).
  reverse direction; tissue placenta; pH 7, 37 °C; concentration(NADPH) 0.0001 M, concentration(D-Glucuronate) 0.015 M, Km(NADPH) 2e-05 M, Km(D-Glucuronate) 0.00253 M
Homo sapiens: alcohol dehydrogenase (NADP+) (EC 1.1.1.2), AKR1A1 (P14550). Source: Purification and properties of human liver aldehyde reductases (PMID 6753936).
  reverse direction; tissue liver; rate law Michaelis-Menten; pH 7, 37 °C; concentration(D-Glucuronate) 0.015 M, Km(NADPH) 1.3e-05 M, concentration(NADPH) 0 to 0.0001 M
  reverse direction; tissue liver; rate law Michaelis-Menten; pH 7, 37 °C; concentration(D-Glucuronate) 0 to 0.015 M, concentration(NADPH) 0.0001 M, Km(D-Glucuronate) 0.00295 M
  reverse direction; tissue liver; inhibited by p-Hydroxymercuribenzoate; concentration(D-Glucuronate) 0.015 M, concentration(NADPH) 0.0001 M, IC50(p-Hydroxymercuribenzoate) 4e-05 M
Homo sapiens: alcohol dehydrogenase (NADP+) (EC 1.1.1.2), AKR1A1 (P14550). Source: The C-terminal loop of aldehyde reductase determines the substrate and inhibitor  specificity (PMID 8916913).
  reverse direction; concentration(NADPH) 0.0002 M, Km(D-Glucuronate) 0.0075 M, kcat/Km(D-Glucuronate) 554 M^-1 s^-1, kcat 4.1 s^-1
  reverse direction; concentration(NADPH) 0.0002 M, Km(D-Glucuronate) 0.364 M, kcat/Km(D-Glucuronate) 2.5 M^-1 s^-1, kcat 0.92 s^-1
  reverse direction; rate law Michaelis-Menten; recombinant; pH 7, 25 °C; Km(D-Glucuronate) 0.0042 M, kcat 2.7 s^-1, kcat/Km(D-Glucuronate) 637 M^-1 s^-1, concentration(NADPH) 0.0002 M
Homo sapiens: aldehyde reductase (EC 1.1.1.21). Source: Purification and characterization of human testis aldose and aldehyde reductase (PMID 1901806).
  reverse direction; tissue testis; kcat/Km(D-Glucuronate) 138 M^-1 s^-1, Km(D-Glucuronate) 0.00505 ± 0.00021 M, kcat 0.697 ± 0.029 s^-1, concentration(NADPH) 0.00015 M
  reverse direction; tissue testis; concentration(NADPH) 0.00015 M, kcat/Km(D-Glucuronate) 499 M^-1 s^-1, Km(D-Glucuronate) 0.00469 ± 0.00027 M, kcat 2.34 ± 0.13 s^-1
Homo sapiens: aldehyde reductase (EC 1.1.1.21), AKR1B1 (P15121). Source: Purification and characterization of the recombinant human aldose reductase expressed in baculovirus system (PMID 1905957).
  reverse direction; tissue retina; recombinant; 25 °C; Km(D-Glucuronate) 0.00353 M, kcat 0.418 s^-1, concentration(NADPH) 0.00015 M, kcat/Km(D-Glucuronate) 118 M^-1 s^-1
Homo sapiens: aldehyde reductase (EC 1.1.1.21), AKR1B1 (P15121). Source: Polyol-pathway enzymes of human brain. Partial purification and properties of aldose reductase and hexonate dehydrogenase (PMID 6773519).
  reverse direction; tissue brain; rate law Michaelis-Menten; pH 6.2, 30 °C; concentration(D-Glucuronate) 0 to 0.02 M, concentration(NADPH) 0.00012 M, Km(D-Glucuronate) 0.033 M
Homo sapiens: aldehyde reductase (EC 1.1.1.21), AKR1B1 (P15121). Source: Purification and characterization of human-brain aldose reductase (PMID 6814912).
  reverse direction; tissue brain; rate law Michaelis-Menten; pH 7, 25 °C; concentration(NADPH) 8e-05 M, kcat 0.42 s^-1, Km(D-Glucuronate) 0.005 M
Homo sapiens: aldehyde reductase (EC 1.1.1.21), AKR1B1 (P15121). Source: Aldose reductase from human tissues (PMID 6815419).
  reverse direction; tissue brain; rate law Michaelis-Menten; pH 7; concentration(NADPH) 8e-05 M, Vmax 7.617e-06 mol s^-1 g^-1, Km(D-Glucuronate) 0.004 M
Mus musculus: With NAD(+) or NADP(+) as acceptor (EC 1.1.1). Source: Mouse liver dihydrodiol dehydrogenases. Identity of the predominant and a minor form with 17 beta-hydroxysteroid dehydrogenase and aldehyde reductase (PMID 3276326).
  reverse direction; tissue liver; pH 6, 25 °C; concentration(NADPH) 8e-05 M, Km(D-Glucuronate) 0.0043 M, Vmax 0.0006017 mol s^-1 g^-1
  reverse direction; tissue liver; pH 6, 25 °C; concentration(D-Glucuronate) 0.014 M, Km(NADPH) 6e-06 M
Mus musculus: alcohol dehydrogenase (NADP+) (EC 1.1.1.2). Source: Resolution and partial characterization of two aldehyde reductases of mammalian liver (PMID 15991).
  reverse direction; tissue liver; pH 6.4, 25 °C; Km(D-Glucuronate) 0.0091 M, Vmax 0.004167 katal l^-1, concentration(NADPH) 7.5e-05 M
Oryctolagus cuniculus: aldehyde reductase (EC 1.1.1.21).
  reverse direction; pH 6, 25 °C; concentration(D-Glucuronate) 0 to 0.001 M, Km(D-Glucuronate) 0.0026 M, concentration(NADPH) 8e-05 M
Oryctolagus cuniculus: aldehyde reductase (EC 1.1.1.21), AKR1B1 (P15122). Source: Effects of elevated glucose concentrations on the metabolism of the aortic wall (PMID 4640951).
  reverse direction; tissue aorta; pH 6.2, 30 °C; concentration(NADPH) 0.0001 M, Km(D-Glucuronate) 0.037 M
Sus scrofa: alcohol dehydrogenase (NADP+) (EC 1.1.1.2), AKR1A1 (P50578). Source: The purification and properties of an NADPH-linked aldehyde reductase from pig brain (PMID 4145890).
  reverse direction; tissue brain; pH 7.2, 30 °C; Km(D-Glucuronate) 0.007 M, concentration(NADPH) 0.00015 M
Sus scrofa: alcohol dehydrogenase (NADP+) (EC 1.1.1.2), AKR1A1 (P50578). Source: Triphosphopyridine Nucleotide-linked Aldehyde Reductase (PMID 4402936).
  reverse direction; tissue kidney; pH 7, 25 °C; Km(D-Glucuronate) 0.0084 M, kcat 11.55 s^-1, concentration(NADPH) 0.0002 M, concentration(D-Glucuronate) 0.001 M
Sus scrofa: aldehyde reductase (EC 1.1.1.21).
  reverse direction; recombinant; pH 6.5, 30 °C; Km(D-Glucuronate) 0.01 ± 0.001 M, kcat 1.3 s^-1, kcat/Km(D-Glucuronate) 128 M^-1 s^-1, concentration(NADPH) 0.00016 M
Sus scrofa: aldehyde reductase (EC 1.1.1.21), AKR1B1 (P80276). Source: Pig muscle aldehyde reductase. Identity of pig muscle aldehyde reductase with pig lens aldose reductase and with the low Km aldehyde reductase of pig brain and pig kidney (PMID 6339488).
  reverse direction; tissue kidney; recombinant; pH 6.5, 30 °C; kcat/Km(D-Glucuronate) 3600 M^-1 s^-1, concentration(NADPH) 0.00016 M, kcat 20 s^-1, Km(D-Glucuronate) 0.0058 ± 0.0018 M
Trichoderma reesei: D-galacturonate reductase (EC 1.1.1.365), gar1 (Q3ZFI7). Source: Identification in the mold Hypocrea jecorina of the first fungal D-galacturonic acid reductase (PMID 16101307).
  reverse direction; tissue mycelium; rate law Michaelis-Menten; recombinant; pH 7, 30 °C; concentration(NADPH) 0.0003 M, Vmax 0.0004167 mol s^-1 g^-1, Km(D-Glucuronate) 0.011 M

Reaction: NADP+ + L-Gulonate <-> H+ + NADPH + D-Glucuronate (SABIO-RK)